OR4X2 (Homo sapiens): relations recorded in Comparative Toxicogenomics Database
Pathway Commons computed the links between genes from records about chemicals. Many just mean that two genes share a chemical or a treatment in the cited papers.

OR4X2 is affected by CGP 52608 [PMID 28238834]; aflatoxin B1 [PMID 27153756]; bisphenol A [PMID 31601247]; fulvestrant [PMID 31601247]; silicon dioxide [PMID 25895662]; valproic acid [PMID 29154799].
OR4X2 is in a complex with RORA.